Organism: multiple species (generic pathway)

Steps (the source gives no order; links and order are inferred where one step's product is used by another):

Step 1. Transport
Equation: pro ligand dimer [Golgi apparatus] → pro ligand dimer
Where:
  pro ligand dimer = complex of 2 ?, 2 BMP orthologous ligand
  ? (as a complex) = complex of ?
  BMP orthologous ligand (as a complex) = complex of BMP orthologous ligand
Next: step 2

Step 2. Truncation
Equation: pro ligand dimer → 2 ? + 2 BMP orthologous ligand
Catalysed by: Furin
Where:
  Furin: family of Drosophila melanogaster Fur1
Next: step 3

Step 3. Transport
Equation: 2 BMP orthologous ligand → 2 BMP orthologous ligand
Next: step 10, step 6, step 13

Step 4. Transport
Equation: pro ligand dimer [Golgi apparatus] → proDPP
Where:
  proDPP = complex of 2 BMP orthologous ligand, 2 ?
Next: step 5

Step 5. Dissociation
Equation: proDPP → 2 ? + 2 BMP orthologous ligand
Next: step 10, step 6, step 13

Step 6. Heterodimer association
Equation: TSG + SOG + 2 BMP orthologous ligand → SOG/TSG DPP dimer
Where:
  TSG: family of Drosophila melanogaster tsg
  SOG: family of Drosophila melanogaster sog
  SOG/TSG DPP dimer = complex of 2 BMP orthologous ligand, TSG, SOG
Next: step 7

Step 7. Dissociation
Equation: SOG/TSG DPP dimer → TSG + SOG + 2 BMP orthologous ligand
Catalysed by: TLD
Where:
  TLD: family of Drosophila melanogaster tld
Next: step 10, step 6, step 13

Step 8. State transition
Equation: TGFbetaR I → 2 TGFbetaR I
Takes place in: endoplasmic reticulum
Where:
  TGFbetaR I: family of Drosophila melanogaster sax, babo
  TGFbetaR I (as a complex) = complex of TGFbetaR I
Next: step 9

Step 9. Transport
Equation: 2 TGFbetaR I [endoplasmic reticulum] → 2 TGFbetaR I [cytosol]
Next: step 14, step 10

Step 10. Heterodimer association
Equation: 2 BMP orthologous ligand + 2 TGFbetaR I [cytosol] → BMP ligand TGFbetaR I [cytosol]
Where:
  BMP ligand TGFbetaR I = complex of 2 TGFbetaR I, 2 BMP orthologous ligand
Next: step 15

Step 11. State transition
Equation: TGFbetaR II → 2 TGFbetaR II
Takes place in: endoplasmic reticulum
Where:
  TGFbetaR II: family of Drosophila melanogaster wit, put
  TGFbetaR II (as a complex) = complex of TGFbetaR II
Next: step 12

Step 12. Transport
Equation: 2 TGFbetaR II [endoplasmic reticulum] → 2 TGFbetaR II [cytosol]
Next: step 15, step 13

Step 13. Heterodimer association
Equation: 2 BMP orthologous ligand + 2 TGFbetaR II [cytosol] → BMP ligand TGFbetaR II [cytosol]
Where:
  BMP ligand TGFbetaR II = complex of 2 BMP orthologous ligand, 2 TGFbetaR II
Next: step 14

Step 14. Heterodimer association
Equation: BMP ligand TGFbetaR II + 2 TGFbetaR I → ligand TGFbetaR I TGFbetaR II
Takes place in: cytosol
Where:
  ligand TGFbetaR I TGFbetaR II = complex of 2 BMP orthologous ligand, 2 TGFbetaR I, 2 TGFbetaR II
Next: step 16

Step 15. Heterodimer association
Equation: 2 TGFbetaR II + BMP ligand TGFbetaR I → ligand TGFbetaR I TGFbetaR II
Takes place in: cytosol
Next: step 16

Step 16. State transition
Equation: 8 ATP + ligand TGFbetaR I TGFbetaR II → ligand/phosphoTGFbetaR I TGFbetaR II + 8 ADP
Takes place in: cytosol
Catalysed by: TGFbetaR II
Where:
  ligand/phosphoTGFbetaR I TGFbetaR II = complex of 2 BMP orthologous ligand, 2 TGFbetaR II, 2 TGFbetaR I
Next: step 30, step 17

Step 17. Heterodimer association
Equation: ligand/phosphoTGFbetaR I TGFbetaR II + R-Smad → ligand/phosphoTGFbetaR I TGFbetaR II R-Smad
Takes place in: cytosol
Where:
  R-Smad: family of Drosophila melanogaster Smox, Mad
  ligand/phosphoTGFbetaR I TGFbetaR II R-Smad = complex of 2 TGFbetaR II, R-Smad {active}, 2 BMP orthologous ligand, 2 TGFbetaR I
Next: step 18

Step 18. State transition
Equation: 2 ATP + ligand/phosphoTGFbetaR I TGFbetaR II R-Smad → 2 ADP + ligand/phosphoTGFbetaR I TGFbetaR II phosphoR-Smad
Takes place in: cytosol
Catalysed by: TGFbetaR I
Where:
  ligand/phosphoTGFbetaR I TGFbetaR II phosphoR-Smad = complex of 2 TGFbetaR II, R-Smad, 2 BMP orthologous ligand, 2 TGFbetaR I
Next: step 19

Step 19. Dissociation
Equation: ligand/phosphoTGFbetaR I TGFbetaR II phosphoR-Smad → ligand/phosphoTGFbetaR I TGFbetaR II + R-Smad
Takes place in: cytosol
Next: step 20, step 30, step 26, step 17

Step 20. State transition
Equation: R-Smad → 3 R-Smad
Takes place in: cytosol
Where:
  R-Smad (as a complex) = complex of R-Smad
Next: step 21

Step 21. State transition
Equation: Co-Smad + 3 R-Smad → Co-Smad phospho R-Smad + R-Smad
Takes place in: cytosol
Where:
  Co-Smad: family of Drosophila melanogaster Med
  Co-Smad phospho R-Smad = complex of Co-Smad, 2 R-Smad
Next: step 20, step 22, step 26

Step 22. Transport
Equation: Co-Smad phospho R-Smad [cytosol] → Co-Smad phospho R-Smad [nucleus]
Next: step 31, step 32, step 23

Step 23. Dissociation
Equation: Co-Smad phospho R-Smad → Co-Smad + R-Smad
Takes place in: nucleus
Catalysed by: PDP | PPM1A
Where:
  PDP: family of Drosophila melanogaster Pdp
  PPM1A: family of Drosophila melanogaster alph
Next: step 24, step 25

Step 24. Transport
Equation: R-Smad [nucleus] → R-Smad [cytosol]
Next: step 17

Step 25. Transport
Equation: Co-Smad [nucleus] → Co-Smad [cytosol]
Next: step 21

Step 26. Heterodimer association
Equation: Smurf + R-Smad → phosphoR-Smad Smurf
Takes place in: cytosol
Where:
  Smurf: family of Drosophila melanogaster Smurf
  phosphoR-Smad Smurf = complex of R-Smad, Smurf
Next: step 27

Step 27. State transition
Equation: phosphoR-Smad Smurf → phospho-ubiq R-Smad/Smurf
Takes place in: cytosol
Catalysed by: Smurf
Where:
  phospho-ubiq R-Smad/Smurf = complex of Smurf, R-Smad
Next: step 28

Step 28. Dissociation
Equation: phospho-ubiq R-Smad/Smurf → Smurf + R-Smad
Takes place in: cytosol
Next: step 29, step 26

Step 29. State transition
Equation: R-Smad → (degraded)
Takes place in: cytosol

Step 30. Heterodimer association
Equation: ligand/phosphoTGFbetaR I TGFbetaR II + I-Smad → ligand/phosphoTGFbetaR I TGFbetaR II I-Smad
Takes place in: cytosol
Where:
  ligand/phosphoTGFbetaR I TGFbetaR II I-Smad = complex of 2 TGFbetaR I, 2 BMP orthologous ligand, I-Smad, 2 TGFbetaR II

Step 31. Heterodimer association
Equation: Co-Smad phospho R-Smad + SHN → SHN/MED/ phosphoMAD
Takes place in: nucleus
Where:
  SHN/MED/ phosphoMAD = complex of 2 R-Smad, Co-Smad, SHN

Step 32. Heterodimer association
Equation: Co-Smad phospho R-Smad + NEJ → NEJ/MED/ phosphoMAD
Takes place in: nucleus
Where:
  NEJ: family of Drosophila melanogaster nej
  NEJ/MED/ phosphoMAD = complex of NEJ, Co-Smad, 2 R-Smad

Step 33. Truncation
Equation: 2 Full-length BMP orthologous ligand → 2 ? + 2 BMP orthologous ligand
Takes place in: Golgi apparatus
Catalysed by: Furin
Where:
  Full-length BMP orthologous ligand (as a complex) = complex of Full-length BMP orthologous ligand
  Full-length BMP orthologous ligand: family of Drosophila melanogaster Actbeta, scw, dpp, gbb, daw, myo

Name of the pathway: BMP_signaling_pathway-drosophila
PANTHER Pathway P06211